putative transcriptional regulator
KEGG ortholog K07735
Symbol: algH

Functional classification
KEGG Orthology (KO) > Brite Hierarchies > Protein families: genetic information processing > Transcription factors
Transcription factors > Prokaryotic type > Other transcription factors > Others

Genes in model organisms
Escherichia coli K-12 MG1655: yqgE
Mycobacterium tuberculosis H37Rv: Rv0038
Pseudomonas aeruginosa PAO1: PA0405

Cross-references
COG: COG1678

References
Fsihi H et al. Gene arrangement and organization in a approximately 76 kb fragment encompassing the oriC region of the chromosome of Mycobacterium leprae. Microbiology (Reading) 142 ( Pt 11):3147-61 (1996) PMID:8969512
